Organism: Escherichia coli K-12 MG1655
General function: single-species biofilm formation on inanimate substrate

Gene Ontology
Function: cellular response to cadmium ion; cellular response to hydrogen peroxide; periplasmic space; single-species biofilm formation on inanimate substrate

Protein: Protein YgiW (ygiW, b3024, UniProt P0ADU5)